ANKRD1-IRF3 complex
Homo sapiens, CORUM

Functions: pattern recognition receptor signaling pathway; cytokine-mediated signaling pathway; positive regulation of type I interferon production; innate immune response; defense response to virus
Disease: ANKRD1 expression is reduced in human peripheral blood mononuclear cells from patients with eczema herpeticum, a complication of atopic dermatitis. Upon infection with herpes simplex virus-1 the expression of ANKRD1 is significantly induced in patients with atopic dermatitis, but not in patients with eczema herpeticum.
Cell line: HEK293 FT cells
Purification: anti tag coimmunoprecipitation
Reference: PMID 29371118

Subunits (2):
- ANKRD1 (ankyrin repeat domain 1): Ankyrin repeat domain-containing protein 1
- IRF3 (interferon regulatory factor 3): Interferon regulatory factor 3
